Curated chemical-gene interactions, Comparative Toxicogenomics Database
Organism: Homo sapiens

Interactions in context:
- the compound inhibits the reaction [Glucose results in increased expression of CCL2 mRNA] (PMID 25338943)
- the compound inhibits the reaction [Glucose results in increased expression of CCL2 protein] (PMID 25338943)
- the compound inhibits the reaction [Glucose results in increased expression of CXCL8 mRNA] (PMID 25338943)
- the compound inhibits the reaction [Glucose results in increased expression of CXCL8 protein] (PMID 25338943)
- the compound inhibits the reaction [[F5 protein co-treated with F10 protein co-treated with Calcium Chloride] results in increased metabolism of F2 protein] (PMID 25325928)
- the compound inhibits the reaction [[TNF protein co-treated with F7 protein] results in increased expression of F10 protein] (PMID 25325928)
- the compound inhibits the reaction [Glucose results in increased expression of ICAM1 protein] (PMID 25338943)
- the compound inhibits the reaction [lipopolysaccharide, Escherichia coli O111 B4 results in increased expression of ICAM1 mRNA] (PMID 25655391)
- the compound inhibits the reaction [lipopolysaccharide, Escherichia coli O111 B4 results in increased expression of ICAM1 protein] (PMID 25655391)
- the compound inhibits the reaction [lipopolysaccharide, Escherichia coli O111 B4 results in increased expression of IL6 protein] (PMID 25655391)
- the compound inhibits the reaction [lipopolysaccharide, Escherichia coli O111 B4 results in increased phosphorylation of MAPK1 protein] (PMID 25655391)
- the compound inhibits the reaction [lipopolysaccharide, Escherichia coli O111 B4 results in increased phosphorylation of MAPK3 protein] (PMID 25655391)
- the compound inhibits the reaction [lipopolysaccharide, Escherichia coli O111 B4 results in increased expression of NOS2 mRNA] (PMID 25655391)
- the compound inhibits the reaction [Glucose affects the localization of RELA protein] (PMID 25338943)
- the compound inhibits the reaction [lipopolysaccharide, Escherichia coli O111 B4 affects the localization of RELA protein] (PMID 25655391)
- the compound inhibits the reaction [Glucose results in increased expression of SELE protein] (PMID 25338943)
- the compound inhibits the reaction [lipopolysaccharide, Escherichia coli O111 B4 results in increased expression of SELE mRNA] (PMID 25655391)
- the compound inhibits the reaction [lipopolysaccharide, Escherichia coli O111 B4 results in increased expression of SELE protein] (PMID 25655391)
- the compound inhibits the reaction [TNF protein results in increased secretion of SERPINE1 protein] (PMID 25325928)
- the compound inhibits the reaction [lipopolysaccharide, Escherichia coli O111 B4 results in increased expression of TLR4 protein] (PMID 25655391)
- the compound inhibits the reaction [lipopolysaccharide, Escherichia coli O111 B4 results in increased expression of TNF protein] (PMID 25655391)
- the compound inhibits the reaction [Glucose results in increased expression of VCAM1 protein] (PMID 25338943)
- the compound inhibits the reaction [lipopolysaccharide, Escherichia coli O111 B4 results in increased expression of VCAM1 mRNA] (PMID 25655391)
- the compound inhibits the reaction [lipopolysaccharide, Escherichia coli O111 B4 results in increased expression of VCAM1 protein] (PMID 25655391)

Effects on cell and tissue processes:
- the compound inhibits the reaction [lipopolysaccharide, Escherichia coli O111 B4 results in decreased actin filament bundle organization], in Human Umbilical Vein Endothelial Cells (PMID 25655391)
- the compound results in decreased blood coagulation, in Plasma (PMID 25325928)
- the compound inhibits the reaction [F2 protein results in increased blood coagulation, fibrin clot formation], in Plasma (PMID 25325928)
- the compound inhibits the reaction [Glucose results in increased cell-cell adhesion], in Human Umbilical Vein Endothelial Cells (PMID 25338943)
- the compound inhibits the reaction [lipopolysaccharide, Escherichia coli O111 B4 results in increased cell-cell adhesion], in Human Umbilical Vein Endothelial Cells (PMID 25655391)
- the compound inhibits the reaction [Glucose results in decreased establishment of endothelial barrier], in Human Umbilical Vein Endothelial Cells (PMID 25338943)
- the compound inhibits the reaction [Glucose results in increased hydrogen peroxide biosynthetic process], in Human Umbilical Vein Endothelial Cells (PMID 25338943)
- the compound inhibits the reaction [lipopolysaccharide, Escherichia coli O111 B4 results in increased neutrophil migration], in Human Umbilical Vein Endothelial Cells (PMID 25655391)
- the compound inhibits the reaction [Glucose results in increased protein import into nucleus], in Human Umbilical Vein Endothelial Cells (PMID 25338943)
- the compound inhibits the reaction [[Glucose results in increased protein import into nucleus] which affects the localization of RELA protein], in Human Umbilical Vein Endothelial Cells (PMID 25338943)
- the compound inhibits the reaction [2,2'-azobis(2-amidinopropane) results in increased reactive oxygen species biosynthetic process], in Human Umbilical Vein Endothelial Cells (PMID 25655391)
- the compound inhibits the reaction [Hydrogen Peroxide results in increased reactive oxygen species biosynthetic process], in Human Umbilical Vein Endothelial Cells (PMID 25655391)
- the compound inhibits the reaction [Glucose affects regulation of membrane permeability], in Human Umbilical Vein Endothelial Cells (PMID 25338943)
- the compound inhibits the reaction [lipopolysaccharide, Escherichia coli O111 B4 affects regulation of membrane permeability], in Human Umbilical Vein Endothelial Cells (PMID 25655391)

Compound: aspalathin (MeSH C517016)
